EC 7.2.4.4: biotin-dependent malonate decarboxylase

Other names: malonate carboxy-lyase (biotin-dependent); malonate decarboxylase
Class: Translocases (EC 7.-.-.-) > Catalysing the translocation of inorganic cations (EC 7.2.-.-) > Linked to decarboxylation (EC 7.2.4.-)
Reaction catalysed:
- malonate + Na(+)(in) + H(+) = acetate + Na(+)(out) + CO2
Rhea reactions: malonate + Na(+)(in) + H(+) = acetate + Na(+)(out) + CO2 (RHEA:58820)
Comments:
- Two types of malonate decarboxylase are currently known, both of which form multienzyme complexes.
- The enzyme described here is a membrane-bound biotin-dependent, Na(+)-translocating enzyme.
- The other type is a biotin-independent cytosolic protein (cf. EC 4.1.1.88).
- As free malonate is chemically rather inert, it has to be activated prior to decarboxylation.
- Both enzymes achieve this by exchanging malonate with an acetyl group bound to an acyl-carrier protiein (ACP), to form malonyl-ACP and acetate, with subsequent decarboxylation regenerating the acetyl-bound form of the enzyme.
- The ACP subunit of both enzymes differs from that found in fatty-acid biosynthesis by having phosphopantethine attached to a serine side-chain as 2-(5-triphosphoribosyl)-3-dephospho-CoA rather than as phosphopantetheine 4'-phosphate.
- In the anaerobic bacterium Malonomonas rubra, the components of the multienzyme complex/enzymes involved in carrying out the reactions of this enzyme are as follows: MadA (EC 2.3.1.187), MadB (EC 7.2.4.1), MadC/MadD (EC 2.1.3.10) and MadH (EC 6.2.1.35).
- Two other components that are involved are MadE, the acyl-carrier protein and MadF, the biotin protein.
- The carboxy group is lost with retention of configuration.
- Formerly EC 4.1.1.89.
